Combination of Genomic and Transcriptomic Approaches Highlights Vascular and Circadian Clock Components in Multiple Sclerosis
Combination of Genomic and Transcriptomic Approaches Highlights Vascular and Circadian Clock Components in Multiple Sclerosis. Chiara Scapoli, et al. Int J Mol Sci. 2022 Jan;23(1):310. PMC8745220, F5

The “circadian entrainment” and “circadian rhythm” KEGG pathway members encoded by genes differentially expressed in the wall of IJV (CAMK2G, GRIN2A, GRIN2B, PER3, NR1D1). In the KEGG graph, the proteins encoded by these genes are marked as colored circles: the red circle indicates the glutamate ionotropic receptor NMDA that contains subunit 2A and 2B coded by GRIN2A, GRIN2B; the pink circle indicates the CaMKIIγ protein kinase coded by CAMK2G; the blue circle indicates the PER proteins among which the period circadian clock 3 is coded by PER3; the light blue circle indicates the Rev-Erbα protein coded by NR1D1. In accordance with KEGG color codes, pink rectangles indicate disease genes; light blue rectangles indicate drug target; pink/light blue rectangles indicate disease gene and drug target elements; green rectangles indicate specific signaling pathway elements.

Possible Homo sapiens genes, matched automatically to the figure's text: MAK, COMP, CLOCK
